# Grin2c (glutamate ionotropic receptor NMDA type subunit 2C)

Organism: Rattus norvegicus
Source: PhosphoSitePlus regulatory sites

Modified sites with a known effect (2):
- S1083 phosphorylation: GPRPRHAsLPSSVAE | function: molecular association, regulation; intracellular localization | protein binding: 14-3-3 beta (induced); 14-3-3 theta (induced); 14-3-3 zeta (induced); 14-3-3 epsilon (induced); 14-3-3 gamma (induced); 14-3-3 eta (induced) | note: regulates GluN2C-containing NMDAR receptor trafficking | PMID 19477150; 26229101
- S1231 phosphorylation: SCTWRRVsSLESEV_ | function: activity, induced | note: regulates kinetics of ion channel | PMID 16606616

Protein type: Channel, calcium; Channel, ligand-gated; Membrane protein, integral; Membrane protein, multi-pass
UniProt: Q00961
